Reaction: H2O + 6'-Carboxyfluorescein-dArUdAdA-6-carboxytetramethylrhodamine <-> 2'-dAdA-6-Carboxytetramethylrhodamine + 6-Carboxyfluorescein-dArU-3'-phosphate (SABIO-RK)